Regulon: SdaR regulon
Species: Pseudomonas aeruginosa PAO1
Database: RegPrecise 3
Biological process: Glycerate utilization
Effector: D-glycerate
Regulator family: SdaR
Regulator locus tag: PA1050
Regulog: SdaR - Pseudomonadaceae
Regulator type: Transcription factor
Regulation mode: activator
Size: 2 genes in 1 operons
Method: comparative genomics reconstruction; positions are relative to the first gene's start codon

Regulated operons:
Operon grtP-garK
  Site: CACTGTGCAGTCGCACAAAA at -141 (score 5.6)
  grtP (PA1051): D-glycerate transporter, GntP family
  garK (PA1052): Glycerate kinase (EC 2.7.1.31)
